Tinzaparin Action Pathway (SMP0126174, PW127758)

Organism: Homo sapiens
Category: Drug Action

Summary:
Tinzaparin is a low molecular weight heparin (LMWH), it is an anticoagulant that halts the formation of thrombi. It binds to antithrombin III forming a complex that speeds up the inhibition of factor Xa. This stops the generation of thrombin and the coagulation cascade, it is administered via subcutaneous injection. Through the liver, it is metabolized through sulfation and polymerization and is eliminated through the kidneys. There is some risk of osteoporosis with increasing duration of use, bleeding, alopecia, and heparin-induced thrombocytopenia (HIT). It can interact with herbs and supplements, so avoid those with anticoagulants and antiplatelet activity such as garlic, ginger, bilberry, danshen, piracetam and ginkgo bilba.

Proteins:
Antithrombin-III (SERPINC1, P01008); Coagulation factor X (F10, P00742); Prothrombin (F2, P00734); Fibrinogen alpha chain (FGA, P02671); Fibrinogen beta chain (FGB, P02675); Fibrinogen gamma chain (FGG, P02679)

Compounds and other labels in the diagram:
Calcium; Inhibition

References:
PMID 7528134, PMID 9278462, PMID 10348714, PMID 6688357, PMID 2990550, PMID 14702039, PMID 6298709, PMID 6572945, PMID 8476848, PMID 1902434, PMID 3768336, PMID 15489334